Reaction: 9-cis-violaxanthin:9-cis-epoxycarotenoid dioxygenase
KEGG reaction R06953

[Equation]
9-cis-Violaxanthin + Oxygen <=> Xanthoxin + C25-Epoxy-apo-aldehyde

[Compounds]
* Oxygen (C00007, O2)
* 9-cis-Violaxanthin (C13433, C40H56O4)
* Xanthoxin (C13453, C15H22O3)
* C25-Epoxy-apo-aldehyde (C14045, C25H34O3)

[Substrate-product pairs]
* 9-cis-Violaxanthin / Xanthoxin (RC00912)
* 9-cis-Violaxanthin / C25-Epoxy-apo-aldehyde (RC01690)

[Pathways]
* Carotenoid biosynthesis (map00906)
* Metabolic pathways (map01100)
* Biosynthesis of secondary metabolites (map01110)

[Modules]
* Abscisic acid biosynthesis, plants, 9'-cis-neoxanthin/9-cis-violaxanthin => abscisic acid (M00372)

[Enzymes]
* 9-cis-epoxycarotenoid dioxygenase (EC 1.13.11.51)

[Orthologs]
* 9-cis-epoxycarotenoid dioxygenase (NCED, K09840): Arabidopsis NCED5, NCED9, NCED3, NCED6, NCED2, NCED4

[Cross-references]
* RHEA: 16544
